Pathway figure: Multitargeted mechanisms of natural compounds in cancer hallmarks
Paper: Bioactive Natural Compounds in Triple-Negative Breast Cancer: Molecular Targets and Therapeutic Perspectives. Emilia Jiménez-Flores, et al. Pharmaceuticals (Basel). 2026 Apr;19(4). PMC13118490, F2
Automatic matches of the figure's words to Homo sapiens gene names (unchecked): MTOR, EGFR, STAT3, CTNNB1, SOX2, VEGFA, ZEB1

Caption: Multitargeted mechanisms of natural compounds in cancer hallmarks. This summarized representation organizes key natural compounds according to their primary impact on the biological hallmarks of cancer. It illustrates how individual agents, such as Curcumin, Resveratrol, and Salinomycin, can simultaneously interfere with multiple signaling pathways to suppress inflammation, inhibit growth and survival, block metastasis, deplete cancer stem cells, modulate the tumor microenvironment, and ultimately induce various forms of cell death [139,140,141,142,143,144,145,146,147,148,149,150,151]. Abbreviations: NF-κB: nuclear factor kappa-light-chain-enhancer of activated B cells; IL-1β: interleukin-1 beta; TNF-α: tumor necrosis factor-alpha; COX-2: cyclooxygenase-2; PI3K: phosphoinositide 3-kinase; AKT: protein kinase B; mTOR: mammalian target of rapamycin; MAPK: mitogen-activated protein kinase; ERK: extracellular signal-regulated kinase; EGFR: epidermal growth factor receptor; STAT3: signal transducer and activator of transcription 3; AMPK: AMP-activated protein kinase; EMT: epithelial–mesenchymal transition; Snail: snail family transcriptional repressor 1; Twist: twist family transcription factor; ZEB1: zinc finger E-box-binding homeobox 1; Slug: snail family transcriptional repressor 2; MMP-2: matrix metalloproteinase-2; MMP-9: matrix metalloproteinase-9; Wnt: wingless-related integration site signaling pathway; β-catenin: beta-catenin; CSC: cancer stem cell; Sox-2: SRY-box transcription factor 2; HIF-1α: hypoxia-inducible factor 1-alpha; VEGFA: vascular endothelial growth factor A; NK cells: natural killer cells; CD8+ T-cells: cluster of differentiation 8-positive T lymphocytes; ROS: reactive oxygen species; EGCG: epigallocatechin-3-gallate; TNBC: triple-negative breast cancer. ⊣ = inhibition; → = downstream consequence or activation; ↓ = decrease; ↑ = increase
